Relations of Homo sapiens PKD1P1 in Comparative Toxicogenomics Database, through Pathway Commons
This database curates links between chemicals and genes. Its gene-to-gene pairs are inferred by rule, often only because both genes are linked to the same chemical, so the cited papers may not show a direct effect.

PKD1P1 has its state changed by AQP7 [PMID 11972053, 32406909]; AQP9 [PMID 11972053, 19341753, 32406909]; AS3MT [PMID 28537708, 32406909]; CTSL [PMID 23968587, 32406909]; GSTO1 [PMID 16930657, 32406909]; PNP [PMID 12928150, 19248796, 32406909]; SLCO1B1 [PMID 16479312, 32406909].
PKD1P1 is affected by Zinc deficiency [PMID 18593933]; arsenite(3-) [PMID 32406909]; bisphenol A [PMID 30903817]; cadmium atom [PMID 24376830]; cisplatin [PMID 27594783]; dicrotophos [PMID 28302478]; formaldehyde [PMID 27664576]; mercury dibromide [PMID 26272509]; obeticholic acid [PMID 27939613]; p-chloromercuribenzoic acid [PMID 26272509]; paracetamol [PMID 29067470]; sunitinib [PMID 31533062]; valproic acid [PMID 26272509].
PKD1P1 is in a complex with G3BP1.